EC 3.5.1.98: histone deacetylase (BRENDA) (part 9 of 9)
Reaction: hydrolysis of an N6-acetyl-lysine residue of a histone to yield a deacetylated histone

Kutil, Z.; Skultetyova, L.; Rauh, D.; Meleshin, M.; Snajdr, I.; Novakova, Z.; Mikesova, J.; Pavlicek, J.; Hadzima, M.; Baranova, P.; Havlinova, B.; Majer, P.; Schutkowski, M.; Barinka, C. The unraveling of substrate specificity of histone deacetylase 6 domains using acetylome peptide microarrays and peptide libraries (2019), FASEB J., 33, 4035-4045 .
Organisms: Homo sapiens
Protein: HDAC6 (Q9UBN7)
Substrates and products: AAKAVGK(Ac)VIPELN + H2O -> AAKAVGKVIPELN + acetate; AFKFFQK(Ac)DRKMAL + H2O -> AFKFFQKDRKMAL + acetate; ASKRAFK(Ac)QSPPAV + H2O -> ASKRAFKQSPPAV + acetate; DPGNEVK(Ac)LKLYAL + H2O -> DPGNEVKLKLYAL + acetate; EANPGEK(Ac)RKMTDS + H2O -> EANPGEKRKMTDS + acetate; GATYQDK(Ac)RYTNKY + H2O -> GATYQDKRYTNKY + acetate; GFGNGMK(Ac)QMRRTW + H2O -> GFGNGMKQMRRTW + acetate; GGK(Ac)FF + H2O -> GGKFF + acetate; GGMRGMK(Ac)GLVYET + H2O -> GGMRGMKGLVYET + acetate; GK(Ac)F + H2O -> GKF + acetate; HGGTILK(Ac)MIEEAG + H2O -> HGGTILKMIEEAG + acetate; LYDRGTK(Ac)FGLFTP + H2O -> LYDRGTKFGLFTP + acetate; histone deacetylase 6 (HDAC6) is a multidomain cytosolic hydrolase acting mostly on non-histone protein substrates. The substrate specificity of HDAC6 is influenced by the presence of two catalytically active deacetylase domains, DD1 and DD2. Substrate specificity analysis of HDAC6 domains using acetylome peptide microarrays and peptide libraries using a peptide microarray displaying over 6800 peptides derived from known human acetylation sites, profiling of HDAC6 deacylation specificity, overview. No activity with SQSEEEK(Ac)KSEESE and SQSEVKK(Ac)PSEESE. The acetylation sites are collected from previously published data, synthesized as 13 mer derivatives with an N-terminal reactivity tag, and immobilized onto modified glass slides via a covalent bond. Residues N- and C-terminal to the central Lys(Ac) are required for efficient substrate recognition by HDAC6. The DD1 domain is unable to remove the acetyl group from the central lysine residue in the context of 13 mer peptides attached to the glass surface; NARRKPK(Ac)GSPRVP + H2O -> NARRKPKGSPRVP + acetate; QSVQPSK(Ac)FNSYGR + H2O -> QSVQPSKFNSYGR + acetate; QTSPNPK(Ac)YRGFFH + H2O -> QTSPNPKYRGFFH + acetate; RGGK(Ac)FFR + H2O -> RGGKFFR + acetate; RIANRTK(Ac)NSLTLQ + H2O -> RIANRTKNSLTLQ + acetate; RINSGGK(Ac)LPNFGF + H2O -> RINSGGKLPNFGF + acetate; RSLKYGK(Ac)VSPSLV + H2O -> RSLKYGKVSPSLV + acetate; RTSGRDK(Ac)YGPPVR + H2O -> RTSGRDKYGPPVR + acetate; RTSLGPK(Ac)SMMKML + H2O -> RTSLGPKSMMKML + acetate; RYSSRRK(Ac)ARPYML + H2O -> RYSSRRKARPYML + acetate; SQSEEEK(Ac)FFRRFP + H2O -> SQSEEEKFFRRFP + acetate; SRGGK(Ac)FFRR + H2O -> SRGGKFFRR + acetate; STPRFGK(Ac)TFDAPP + H2O -> STPRFGKTFDAPP + acetate; TGKYFDK(Ac)ASYRVY + H2O -> TGKYFDKASYRVY + acetate; TLKKTGK(Ac)TVSYLG + H2O -> TLKKTGKTVSYLG + acetate; TYSRGGK(Ac)FFRRFP + H2O -> TYSRGGKFFRRFP + acetate; TYSRGGK(Ac)KSEESE + H2O -> TYSRGGKKSEESE + acetate; VLRNGGK(Ac)NFPAIF + H2O -> VLRNGGKNFPAIF + acetate; VRGFGGK(Ac)FGVQMD + H2O -> VRGFGGKFGVQMD + acetate; WEALGGK(Ac)AAYRTS + H2O -> WEALGGKAAYRTS + acetate; YSRGGK(Ac)FFRRF + H2O -> YSRGGKFFRRF + acetate
Metals and ions: Zn2+ (zinc-dependent)
KM: steady-state kinetics; 0.0056 mM for TYSRGGK(Ac)FFRRFP (pH 7.4, 37°C, recombinant enzyme); 0.0104 mM for YSRGGK(Ac)FFRRF (pH 7.4, 37°C, recombinant enzyme); 0.0122 mM for SRGGK(Ac)FFRR (pH 7.4, 37°C, recombinant enzyme); 0.0128 mM for RGGK(Ac)FFR (pH 7.4, 37°C, recombinant enzyme); 0.0195 mM for RYSSRRK(Ac)ARPYML (pH 7.4, 37°C, recombinant enzyme); 0.021 mM for SQSEEEK(Ac)FFRRFP (pH 7.4, 37°C, recombinant enzyme); 0.0351 mM for GGK(Ac)FF (pH 7.4, 37°C, recombinant enzyme); 0.0517 mM for GK(Ac)F (pH 7.4, 37°C, recombinant enzyme); 0.0687 mM for TYSRGGK(Ac)KSEESE (pH 7.4, 37°C, recombinant enzyme)
kcat: 0.02 s-1 for SQSEEEK(Ac)FFRRFP (pH 7.4, 37°C, recombinant enzyme); 0.12 s-1 for TYSRGGK(Ac)KSEESE (pH 7.4, 37°C, recombinant enzyme); 0.71 s-1 for TYSRGGK(Ac)FFRRFP (pH 7.4, 37°C, recombinant enzyme); 0.92 s-1 for RYSSRRK(Ac)ARPYML (pH 7.4, 37°C, recombinant enzyme); 1.09 s-1 for GGK(Ac)FF (pH 7.4, 37°C, recombinant enzyme); 1.53 s-1 for RGGK(Ac)FFR (pH 7.4, 37°C, recombinant enzyme); 1.66 s-1 for YSRGGK(Ac)FFRRF (pH 7.4, 37°C, recombinant enzyme); 1.88 s-1 for GK(Ac)F (pH 7.4, 37°C, recombinant enzyme); 2.28 s-1 for SRGGK(Ac)FFRR (pH 7.4, 37°C, recombinant enzyme)
kcat/KM: 0.95 mM-1 s-1 for SQSEEEK(Ac)FFRRFP (pH 7.4, 37°C, recombinant enzyme); 1.75 mM-1 s-1 for TYSRGGK(Ac)KSEESE (pH 7.4, 37°C, recombinant enzyme); 31.1 mM-1 s-1 for GGK(Ac)FF (pH 7.4, 37°C, recombinant enzyme); 36.36 mM-1 s-1 for GK(Ac)F (pH 7.4, 37°C, recombinant enzyme); 47.18 mM-1 s-1 for RYSSRRK(Ac)ARPYML (pH 7.4, 37°C, recombinant enzyme); 119.5 mM-1 s-1 for RGGK(Ac)FFR (pH 7.4, 37°C, recombinant enzyme); 126.78 mM-1 s-1 for TYSRGGK(Ac)FFRRFP (pH 7.4, 37°C, recombinant enzyme); 159.6 mM-1 s-1 for YSRGGK(Ac)FFRRF (pH 7.4, 37°C, recombinant enzyme); 186.9 mM-1 s-1 for SRGGK(Ac)FFRR (pH 7.4, 37°C, recombinant enzyme)
Localisation: cytosol
Variants: H216A (site-directed mutagenesis, catalytically almost inactive DD1 domain mutant); H216A/H611A (site-directed mutagenesis, catalytically inactive DD1/DD2 domains mutant); H611A (site-directed mutagenesis, catalytically almost inactive DD2 domain mutant)
pH optimum: 7.4 (assay at)
Temperature optimum: 37 °C (assay at)
Names used: HDAC6; histone deacetylase 6

Su, L.C.; Deng, B.; Liu, S.; Li, L.M.; Hu, B.; Zhong, Y.T.; Li, L. Isolation and characterization of an osmotic stress and ABA induced histone deacetylase in Arachis hygogaea (2015), Front. Plant Sci., 6, 512 .
Organisms: Arachis hypogaea
Protein: A0A023IUM3 (cv. Yueyou 7)
Substrates and products: activity assay using human histones from HeLa cells as substrate
Inhibitors (-): trichostatinA (TSA, treatment with the specific HDAC inhibitor induces the enzyme HDA1, effectively inhibits AhHDA1 activity)
Specific activity: 21 µmol/min/mg (purified recombinant enzyme, pH 7.6, 37°C); 54.1 µmol/min/mg (induced Escherichia coli cells expressing the recombinant enzyme, pH 7.6, 37°C)
Function: evolution (the enzyme belongs to the RPD3/HDA1-like superfamily of histone deacetylases (HDACs)); physiological function (HDA1 might be involved in the epigenetic regulation of stress resistance genes that comprise the responses to osmotic stress and abscisic acid)
Expression: up-regulated (the AhHDA1 encoding gene is upregulated by PEG-induced water limitation and ABA signaling)
Localisation: nucleus
Source tissue: flower (moderate expression level); leaf (lowest expression level); mesocotyl (higher expression level); tissue dependent expression level of enzyme AhHDA1, overview; plumule (moderate expression level); radicle (highest expression level); root (high expression level); seedling; stem (higher expression level)
Subunits: x * 53000, His-tagged recombinant enzyme, SDS-PAGE
pH optimum: 7.6 (assay at)
Temperature optimum: 37 °C (assay at)
Cloning: gene HDA1, DNA and amino acid sequence dteermination and analysis, sequence comparisons and phylogenetic analysis, functional recombinant expression of His-tagged enzyme in Escherichia coli strain BL21, quantitative RT-PCR enzyme expression analysis
Purification: partially by isolation of nuclei from Arachis hygogaea leaves, recombinant His-tagged enzyme from Escherichia coli strain BL21 by nickel affinity chromatography
Names used: AhHDA1; hda1

Buckwalter, J.M.; Chan, W.; Shuman, L.; Wildermuth, T.; Ellis-Mohl, J.; Walter, V.; Warrick, J.I.; Wu, X.R.; Kaag, M.; Raman, J.D.; DeGraff, D.J. Characterization of histone deacetylase expression within in vitro and in vivo bladder cancer model systems (2019), Int. J. Mol. Sci., 20, E2599 .
Organisms: Homo sapiens
Protein: HDAC4 (P56524), HDAC7 (Q8WUI4), HDAC9 (Q9UKV0)
Function: metabolism (epigenetic modifications including DNA methylation and histone post-translational modifications are closely associated with bladder cancer (BC) initiation and development, some HDACs play roles in the tumorigenicity of bladder cancer, overview. HDAC4 and HDAC9 expression is inversely correlated with Forkhead Box A1 (FOXA1), an important transcription factor in maintaining urothelial differentiation, and peroxisome proliferator-activated receptor gamma (PPARG), a steroid hormone receptor known for its oncogenic role in the development of BC); metabolism (epigenetic modifications including DNA methylation and histone post-translational modifications are closely associated with bladder cancer initiation and development, some HDACs play roles in the tumorigenicity of bladder cancer, overview); physiological function (increased expression of HDAC4 and -9 in patients with invasive squamous cell carcinoma supporting the idea that class IIa HDACs are important in the development of a basal molecular subtype and squamous differentiation in bladder cancer); physiological function (increased expression of HDAC4 and HDAC9 in patients with invasive squamous cell carcinoma supporting the idea that class IIa HDACs are important in the development of a basal molecular subtype and squamous differentiation in bladder cancer)
Source tissue: HT-1197 cell; HT-1376 cell; quantitative real-time PCR enzyme expression analysis, high expression of class IIa HDACs in non-type and basal molecular subtype groupings of human BC cells; RT-4 cell; SCaBER 5637 cell; SW-780 cell; T-24 cell; TCC-SUP cell; UM-UC-1 cell; UM-UC-3 cell; urinary bladder cancer cell (class I and class IIa histone deacetylases (HDACs) are overexpressed in non-type and basal human bladder cancer (BC) cell lines at the mRNA level, overview); urinary bladder cancer cell (class I and class IIa histone deacetylases (HDACs) are overexpressed in non-type and basal human bladder cancer cell lines at the mRNA level, overview. Basal-squamous bladder cancer (BC) clinical samples are enriched for histone deacetylase (HDAC)4 and HDAC9 expression. Histone deacetylase (HDAC4) and HDAC9 expression co-clusters with basal markers in muscle-invasive bladder cancer)
Cloning: gene HDAC4, histone deacetylase expression within in vitro and in vivo bladder cancer model systems, quantitative real-time PCR enzyme expression analysis, overview. Basal-squamous bladder cancer (BC) clinical samples are enriched for histone deacetylase (HDAC)4 and HDAC9 expression; gene HDAC7, histone deacetylase expression within in vitro and in vivo bladder cancer model systems, quantitative real-time PCR enzyme expression analysis, overview; gene HDAC9, histone deacetylase expression within in vitro and in vivo bladder cancer model systems, quantitative real-time PCR enzyme expression analysis, overview. Basal-squamous bladder cancer clinical samples are enriched for histone deacetylase (HDAC)4 and HDAC9 expression
Names used: class IIa HDAC; HDAC4; HDAC7; HDAC9

Li, H.; Torres-Garcia, J.; Latrasse, D.; Benhamed, M.; Schilderink, S.; Zhou, W.; Kulikova, O.; Hirt, H.; Bisseling, T. Plant-specific histone deacetylases HDT1/2 regulate GIBBERELLIN 2-OXIDASE2 expression to control Arabidopsis root meristem cell number (2017), Plant Cell, 29, 2183-2196 .
Organisms: Arabidopsis thaliana
Protein: HDT2 (Q56WH4), HDT1 (Q9FVE6)
Function: malfunction (knockdown of HDT1/2 (hdt1,2i) results in an earlier switch and causes a reduced root meristem cell number. Overexpression of GA2ox2 in the RM phenocopies the hdt1,2i phenotype. Conversely, knockout of GA2ox2 partially rescues the root growth defect of hdt1,2i. The hdt1,2i-1 root tip has a gibberellin-deficient phenotype); metabolism (two Arabidopsis thaliana paralogues encoding plant-specific histone deacetylases, HDT1 and HDT2, regulate a second switch from transit-amplifying cells to expanding cells); physiological function (plant-specific histone deacetylases HDT1/2 regulate gibberellin2-oxidase2 gene expression to control Arabidopsis thaliana meristem cell number. HDT1/2 directly negatively regulate the acetylation level of the C19-gibberellin2-oxidase2 (GA2ox2) locus and repress the expression of GA2ox2 in the RM and elongation zone, transcriptome analyses. HDT1 and 2 function as part of a mechanism that modulates root growth in response to environmental factors)
Localisation: nucleus
Source tissue: gene HDT1, expression analysis; gene HDT2, expression analysis; root apical meristem
Variants: knockdown of HDT1/2 (hdt1,2i), phenotypes. GA2ox2 expression is increased in all transit-amplifying cells in hdt1,2i-1
Cloning: gene HDT1, expression analysis; gene HDT2, expression analysis
Names used: HDT1; HDT2

Shen, Y.; Lei, T.; Cui, X.; Liu, X.; Zhou, S.; Zheng, Y.; Guerard, F.; Issakidis-Bourguet, E.; Zhou, D.X. Arabidopsis histone deacetylase HDA15 directly represses plant response to elevated ambient temperature (2019), Plant J., 100, 991-1006 .
Organisms: Arabidopsis thaliana
Protein: HDA19 (O22446), HDA15 (Q8GXJ1), HDA9 (Q8H0W2)
Function: malfunction (hda9 and hda19 mutants show a warm-temperature-insensitive phenotype at 27°C, whereas hda15 plants displays a constitutive warm-temperature-induced phenotype at 20°C and an enhanced thermal response at 27°C. Hda9 mutation leads to differential expression of a large number of genes at 20°C and impaired induction of warm-temperature-responsive genes at 27°C. The hda15-1, hda9-1, hda9-2 and hda19 mutants display distinct hypocotyl elongation phenotypes at 20°C and 27°C under short-day conditions); malfunction (hda9 and hda19 mutants show a warm-temperature-insensitive phenotype at 27°C, whereas hda15 plants displays a constitutive warm-temperature-induced phenotype at 20°C and an enhanced thermal response at 27°C. The hda19 mutation leads to upregulation of genes mostly related to stress response at both 20°C and 27°C. The hda15-1, hda9-1, hda9-2 and hda19 mutants display distinct hypocotyl elongation phenotypes at 20°C and 27°C under short-day conditions); malfunction (the hda15 mutation results in upregulation of many warm temperature-responsive as well as metabolic genes at 20°C and 27°C. HDA15 is associated with thermosensory mark genes at 20°C. That the association is decreased after shifting to 27°. In addition, the hda15 mutation also leads to upregulation of many metabolic genes and accumulation of primary metabolites. The hda15-1, hda9-1, hda9-2 and hda19 mutants display distinct hypocotyl elongation phenotypes at 20°C and 27°C under short-day conditions. Additive effects of the hda15-1/hfr1 double mutations on the hypocotyl and petiole lengths); metabolism (metabolite profiling, mass spectrometric analysis); physiological function (Arabidopsis thaliana histone deacetylase genes HDA9, HDA15 and HDA19 play distinct roles in plant response to elevated ambient temperature. The histone deacetylases target to different sets of genes and play distinct roles in plant response to elevated ambient temperature, overview); physiological function (Arabidopsis thaliana histone deacetylase genes HDA9, HDA15 and HDA19 play distinct roles in plant response to elevated ambient temperature. The histone deacetylases target to different sets of genes and play distinct roles in plant response to elevated ambient temperature, overview. HDA15 is associated with thermosensory mark genes at 20°C. HDA15 is a direct repressor of plant thermal-responsive genes at normal temperature. HDA15 interacts with the transcription factor HFR1 (long Hypocotyl in Far Red1) to cooperatively repress warm-temperature response. HDA15 may be recruited by HFR1 to chromatin to epigenetically repress downstream target genes involved in hypocotyl elongation during plant response to low light and high temperature. HDA15 may stabilize HFR1 or enhances its function in negatively regulating PIF proteins that promote hypocotyl elongation during plant response to the growth conditions); physiological function (Arabidopsis thaliana histone deacetylase genes HDA9, HDA15 and HDA19 play distinct roles in plant response to elevated ambient temperature. The histone deacetylases target to different sets of genes and play distinct roles in plant response to elevated ambient temperature, overview. The hda9 mutation also leads to upregulation of many metabolic genes and accumulation of primary metabolites)
Source tissue: hypocotyl; seedling
Variants: generation of a HDA15 mutant line, and a hda15-1/hfr1 double mutant; generation of a HDA19 mutant line; generation of a HDA9 mutant line
Cloning: gene HDA15, quantitative expression analysis of wild-type and mutant enzymes at 20°C and 27°C in transgenic Arabidosis thaliana lines; gene HDA19, quantitative expression analysis of wild-type and mutant enzymes at 20°C and 27°C in transgenic Arabidosis thaliana lines, recombinant expression of HA-tagged HDA19 in hda19 or hda9-1 mutants via Agrobacterium tumefaciens strain GV3101 transfection using the floral dip method; gene HDA9, quantitative expression analysis of wild-type and mutant enzymes at 20°C and 27°C in transgenic Arabidosis thaliana lines, recombinant expression of HA-tagged HDA9 in hda19 or hda9-1 mutants via Agrobacterium tumefaciens strain GV3101 transfection using the floral dip method
Names used: HDA15; HDA19; HDA9

Shen, H.; Zhu, Y.; Wang, C.; Yan, H.; Teng, M.; Li, X. Structural and histone binding ability characterization of the ARB2 domain of a histone deacetylase Hda1 from Saccharomyces cerevisiae (2016), Sci. Rep., 6, 33905 .
Organisms: Saccharomyces cerevisiae, Saccharomyces cerevisiae ATCC 204508
Protein: HDA1 (P53973) [Saccharomyces cerevisiae, Saccharomyces cerevisiae ATCC 204508]
Substrates and products: the enzyme HDA1 recognizes both the H2A-H2B dimer and H3-H4 tetramer as substrates. The ARB2 domain binds to the reconstituted yeast histone H2A-H2B dimer and H3-H4 tetramer in vitro [Saccharomyces cerevisiae, Saccharomyces cerevisiae ATCC 204508]
Function: evolution (the protruded arm regions are conserved among the Hda1 homologies, and residues Ile512, Ile523 and Leu525 that play key role in the domain-domain interaction are relatively conserved. The ARB2 domain of Hda1 shows structural similarity to the alpha/beta fold hydrolases) [Saccharomyces cerevisiae]; malfunction (perturbation of the dimer interface abolishes the histone binding ability of the ARB2 domain) [Saccharomyces cerevisiae]; the ARB2 domain displays an alpha/beta sandwich architecture with an arm protruding outside. Two ARB2 domain molecules form a compact homodimer via the arm elements, and assemble as an inverse V shape. The pull-down and ITC results reveal that the ARB2 domain possesses the histone binding ability, recognizing both the H2A-H2B dimer and H3-H4 tetramer. the unique dimer architecture of the ARB2 domain coincides with the function for anchoring to histone. Hda1 consists of an N-terminal catalytic domain and a C-terminal non-catalytic domain (ARB2). The catalytic domain of Hda1 shows high sequence homology to the HDACs structures. Role of the C-terminal non-catalytic domain of Hda1 functioning in the deacetylation process, overview [Saccharomyces cerevisiae]; physiological function (Hda1 is the catalytic core component of the H2B- and H3-specific histone deacetylase (HDAC) complex from Saccharomyces cerevisiae, which is involved in the epigenetic repression and plays a crucial role in transcriptional regulation and developmental events) [Saccharomyces cerevisiae]
Variants: H604A/H608A/R609A (site-directed mutagenesis, the mutant ARB2-M4 completely loses the binding ability to histone H3-H4, histone binding kinetics, overview) [Saccharomyces cerevisiae]; construction of four mutants, ARB2-M1 (residues Gln463, His467 and Asp471 mutated to Ala), ARB2-M2 (residues Tyr468 and Glu472 mutated to Ala), ARB2-M3 (residues Val481, Ser482, Met483 and Asp484 mutated to Ala) and ARB2-M4 (residues His604, His608 and Arg609 mutated to Ala). The binding affinity of mutants ARB2-M1, ARB2-M2, ARB2-M3 and ARB2-M4 to histone H2A-H2B dimer is 0.0204 mM, 0.0169 mM, 0.0277 mM, and 0.0174 mM, respectively. And the binding affinity of mutants ARB2-M1, ARB2-M2 and ARB2-M3 to histone H3-H4 tetramer is 0.00984 mM, 0.00693 mM, and 0.00819 mM, respectively. Mutant ARB2-M4 completely loses the binding ability to histone H3-H4 [Saccharomyces cerevisiae]; Q463A/D471A (site-directed mutagenesis, histone binding kinetics, overview) [Saccharomyces cerevisiae]; V481A/S482A/M483A/D484A (site-directed mutagenesis, histone binding kinetics, overview) [Saccharomyces cerevisiae]; Y468A/E472A (site-directed mutagenesis, histone binding kinetics, overview) [Saccharomyces cerevisiae]
Subunits: homodimer (2 * 24000, ARB2 domain, SDS-PAGE) [Saccharomyces cerevisiae]; the ARB2 domain of Hda1 exists as a homodimer. The ARB2 domain displays an alpha/beta sandwich architecture with an arm protruding outside. Two ARB2 domain molecules form a compact homodimer via the arm elements, and assemble as an inverse V shape, overall structure analysis, overview. Perturbation of the dimer interface abolishes the histone binding ability of the ARB2 domain. Hda1 consists of an N-terminal catalytic domain and a C-terminal non-catalytic domain (ARB2). The catalytic domain of Hda1 shows high sequence homology to the HDACs [Saccharomyces cerevisiae]
Molecular weight: 59000 Da (ARB2 domain, gel filtration) [Saccharomyces cerevisiae]
pH optimum: 7.5 (binding kinetics, assay at) [Saccharomyces cerevisiae]
Temperature optimum: 20 °C (binding kinetics, assay at) [Saccharomyces cerevisiae]
Crystal structure: Hda1 ARB2 domain, native and selenomethionine-labebeed protein, hanging drop vapour diffusion method, from 0.1 M sodium acetate trihydrate, pH 4.6, and 2.0 M sodium formate, 12°C, 1 day, X-ray diffraction structure determination and analysis at 2.7 A resolution, molecular replacement method and modelling [Saccharomyces cerevisiae]
Cloning: recombinant expression of His-tagged wild-type and mutant ARB2 domains (residues Hda1457-698) in Escherichia coli strain BL21(DE3) [Saccharomyces cerevisiae]
Purification: recombinant His-tagged wild-type and mutant ARB2 domains from Escherichia coli strain BL21(DE3) by nickel affinity chroatography and gel filtration [Saccharomyces cerevisiae]
Names used: class II Hda1 HDAC [Saccharomyces cerevisiae]; hda1 [Saccharomyces cerevisiae]; HDAC [Saccharomyces cerevisiae]

Li, H.; Schilderink, S.; Cao, Q.; Kulikova, O.; Bisseling, T. Plant-specific histone deacetylases are essential for early and late stages of Medicago nodule development (2021), Plant Physiol., 186, 1591-1605.
Organisms: Medicago truncatula
Function: physiological function (nodule-specific knockdown of HDT expression blocks nodule primordium development. Expression of isoform HDT2 in Arabidopsis thaliana complements loss of fuction in an Arabidopsis thaliana HDT2/HDT2 mutant)
Expression: expression of histone deacetylases is induced in nodule primordia and is maintained in the nodule meristem and infection zone
Localisation: nucleus (isoforms HDT1 and HDT2 are expressed localized to the nucleus)
Source tissue: root (isoforms HDT1 and HDT2 are expressed in the meristem and elongation zone. Expression level of MtHDT2 in root tips is higher than that of MtHDT1); root nodule (HDT2 transcripts and protein are found in nodule meristem and infection zone)